MNXR183216: 4,4'-diaponeurosporene,AH2:oxygen 4-oxidoreductase

Reaction: 3 AH2 + all-trans-4,4'-diaponeurosporene + 3 O2 = 4,4'-diaponeurosporenoate + 3 A + 4 H2O
Not balanced or not checked.
Compounds:
- AH2 (MNXM1102421; seedM:cpd11610)
- all-trans-4,4'-diaponeurosporene (MNXM729587; chebi:62743), C30H42, charge 0, SMILES CC(C)=C/C=C/C(C)=C/C=C/C(C)=C/C=C/C=C(C)/C=C/C=C(\C)CCC=C(C)C
- O2 (MNXM735438; chebi:15379), O2, charge 0, SMILES O=O
- 4,4'-diaponeurosporenoate (MNXM3175; chebi:79064), C30H39O2, charge -1, SMILES CC(C)=CCC/C(C)=C/C=C/C(C)=C/C=C/C=C(C)/C=C/C=C(C)/C=C/C=C(\C)C(=O)[O-]
- A (MNXM35; chebi:13193), H4*, charge 0, SMILES [H][*]([H])([H])[H]
- H2O (WATER; mnx:WATER), H2O, charge 0, SMILES [H]O[H]

The same reaction in each source database:
- ModelSEED rxn39848 (4,4'-diaponeurosporene,AH2:oxygen 4-oxidoreductase): 3 O2 + 3 AH2 + 4,4'-Diaponeurosporene = 4 H2O + 3 A + 4,4'-Diaponeurosporenic acid
